Pathway figure: Neuromelanin in Parkinson’s Disease: Tyrosine Hydroxylase and Tyrosinase
Paper: Neuromelanin in Parkinson’s Disease: Tyrosine Hydroxylase and Tyrosinase. Toshiharu Nagatsu, et al. Int J Mol Sci. 2022 Apr;23(8):4176. PMC9029562, F4
Candidate Homo sapiens genes, from OCR of the figure and alias matching: DBH, SAMD9L, TYRP1

Caption: Biosynthesis pathway leading eumelanin, pheomelanin, and neuromelanin production. (DAQ) DAquinone; (NEQ) NEquinone; (DAC) DAchrome; (DHI) 5,6-dihydroxyindole; (5SCDA) 5-S-cysteinyldopamine; (5SCNE) 5-S-cysteinylnorepinephrine; (DQ) DOPAquinone; (DC) DOPAchrome; (DHICA) 5,6-dihydroxyindole-2-carboxylic acid; (5SCD) 5-S-cysteiyldopa; (Tyr) tyrosinase; (Tyrp2) tyrosinase-related protein 2; (Tyrp1) tyrosinase-related protein 1. Enzyme names are shown in italic for the sake of clarity. (O) represents the oxidants.
